Candidate Homo sapiens genes, from OCR of the figure and alias matching: C4A, HRG, C4B, APCS, C3, IGKC, RBP7, SERPINA1, ABCA7, SERPINC1, APOC3, HPR, GSN, HP, SERPINA3, HBB, HBD

Caption: Highest scoring network generated from entering the identified 29 proteins into the Ingenuity Pathway Analysis system, with proteins identified in the study shaded grey and connecting proteins identified by Ingenuity Pathway Analysis non-shaded. Dark blue shapes and lines = proteins identified as predictors in this study and interactions between them. Grey shapes and lines = proteins identified by Ingenuity to generate the network and interactions between them. Light blue lines = interactions between proteins identified by Ingenuity to generate the network and the proteins identified in the study. shows this figure with the interaction relationships labeled. Proteins identified in the study and included in the network: SERPINA1 = alpha-1-antitrypsin; SERPINA3 = alpha-1-antichymotrypsin; SERPINC1 = antithrombin-III; APOA1 = apolipoprotein A-I; APOB = apolipoprotein B-100; APOC3 = apolipoprotein C-III; C3 = complement C3; C4A, C4B = complement C4-A; complement C4-B; C9 = complement component C9; GSN = gelsolin; HBA2 = hemoglobin alpha; HBB, HBD = hemoglobin beta/delta; HP = haptoglobin; HPR = haptoglobin-related protein; HRG = histidine-rich glycoprotein; KLKB1 = plasma kallikrein; IGKC = Ig kappa chain V-III region Ti; RBP4, Rbp = retinol binding protein 4; APCS = serum amyloid P-component; TF = serotransferrin; TTR = transthyretin. Proteins identified in the study and not included in the network: ORM1 = alpha-1-acid glycoprotein 1; A1BG = alpha-1B-glycoprotein; LRG1 = leucine-rich alpha-2-glycoprotein; ARMC2 = armadillo repeat-containing protein 2; AHSG = alpha-2-HS-glycoprotein; ITIH4 = inter-alpha-trypsin inhibitor heavy chain H4.
Paper: Proteomic Biomarkers for Acute Interstitial Lung Disease in Gefitinib-Treated Japanese Lung Cancer Patients. Fredrik Nyberg, et al. PLoS One. 2011;6(7):e22062. PMC3140475, Figure 5
Pathway figure: Proteomic Biomarkers for Acute Interstitial Lung Disease in Gefitinib-Treated Japanese Lung Cancer Patients
